LIM domain-containing protein 2
KEGG ortholog K28605
Symbol: LIMD2

Genes in model organisms:
  Homo sapiens (human): LIMD2
